A glycan

Properties:
Mass: 1865.7 (Asn)
Composition: (GlcNAc)2 (Man)9 (Asn)1

Pathways:
Various types of N-glycan biosynthesis (map00513)
Metabolic pathways (map01100)

Modules:
N-glycan biosynthesis, high-mannose type (M00074)

The glycan described above: (GlcNAc)2 (Man)9 (Asn)1
KEGG glycan G01813
